Ligand: Proparacaine
Organism: Homo sapiens

Receptors in cell-cell communication lists:
1. SCN10A (Sodium channel protein type 10 subunit alpha): listed by MetaLinksDB; metabolite inhibition; score 800
2. SCN5A (Sodium channel protein type 5 subunit alpha): listed by MetaLinksDB; metabolite inhibition; score 800